Imazapyr
KEGG compound C18864

Properties
- Formula: C13H15N3O3
- Exact mass: 261.1113
- Mol weight: 261.28

Classification
- Pesticides > Pesticides > Herbicides > Imidazolinone herbicides

Cross-references
- CAS: 81334-34-1
- PubChem: 124489536
- ChEBI: 82021
